Reaction: S-adenosyl-L-methionine:phosphatidyl-N-dimethylethanolamine N-methyltransferase
KEGG reaction R01320

[Equation]
S-Adenosyl-L-methionine + Phosphatidyl-N-dimethylethanolamine <=> S-Adenosyl-L-homocysteine + Phosphatidylcholine

[Compounds]
  S-Adenosyl-L-methionine (C00019, C15H22N6O5S)
  S-Adenosyl-L-homocysteine (C00021, C14H20N6O5S)
  Phosphatidylcholine (C00157, C10H18NO8PR2)
  Phosphatidyl-N-dimethylethanolamine (C04308, C9H16NO8PR2)

[Substrate-product pairs]
  S-Adenosyl-L-methionine / S-Adenosyl-L-homocysteine (RC00003)
  Phosphatidylcholine / Phosphatidyl-N-dimethylethanolamine (RC00496)

[Pathways]
  Glycerophospholipid metabolism (map00564)
  Metabolic pathways (map01100)
  Biosynthesis of secondary metabolites (map01110)

[Modules]
  Phosphatidylcholine (PC) biosynthesis, PE => PC (M00091)

[Enzymes]
  methylene-fatty-acyl-phospholipid synthase (EC 2.1.1.16)
  phosphatidyl-N-methylethanolamine N-methyltransferase (EC 2.1.1.71)

[Orthologs]
  phosphatidyl-N-methylethanolamine N-methyltransferase (PLMT, K00550): Arabidopsis PLMT
  phosphatidylethanolamine/phosphatidyl-N-methylethanolamine N-methyltransferase (PEMT, K00551): human PEMT; budding yeast OPI3
  phosphatidylethanolamine/phosphatidyl-N-methylethanolamine N-methyltransferase (pmtA, K00570)

[Cross-references]
  RHEA: 32742
